Koduru2022 - Lactobacillus casei BL23 (BioModels MODEL2210190002): Glycerophospholipid metabolism
Organism: Lacticaseibacillus casei BL23
25 reactions and 26 genes.

1. Total polysaccharide synthesis L. casei (CRB)
   0.81814 dTDP-6-deoxy-L-mannose + H2O + 0.06277 UDPglucose + 0.11909 UDPgalactose ⇌ CRB_LCA + 0.81814 dTDP + 2 H+ + 0.18186 UDP  (cytoplasm)
   Genes: COBRAProtein3 and COBRAProtein2 and COBRAProtein1

2. Diacylglycerol kinase (LPL specific) (DAGK), EC 2.7.1.107
   ATP + 0.01 dag_LCA → ADP + H+ + 0.01 pa_LCA  (cytoplasm)
   Genes: COBRAProtein10 or COBRAProtein11 or COBRAProtein12

3. CDP-Diacylglycerol synthetase (LPL specific) (DASYN), EC 2.7.7.41
   CTP + H+ + 0.01 pa_LCA ⇌ 0.01 cdpdag_LCA + Diphosphate  (cytoplasm)
   Genes: COBRAProtein6

4. Phosphatidylglycerol synthase (LPL specific) (PGSA), EC 2.7.8.5
   0.01 cdpdag_LCA + sn-Glycerol 3-phosphate ⇌ CMP + H+ + 0.01 pgp_LCA  (cytoplasm)
   Genes: COBRAProtein17

5. Phosphatidylglycerol phosphate phosphatase (LPL specific) (PGPP), EC 3.1.3.27
   H2O + 0.01 pgp_LCA → 0.01 pg_LCA + Phosphate  (cytoplasm)
   Genes: COBRAProtein22

6. Cardiolipin Synthase (LPL specific) (CLPNS), EC 2.7.8.41
   0.02 pg_LCA ⇌ 0.01 clpn_LCA + Glycerol  (cytoplasm)
   Genes: COBRAProtein7

7. glycerol kinase (GLYK), EC 2.7.1.30
   ATP + Glycerol → ADP + sn-Glycerol 3-phosphate + H+  (cytoplasm)
   Genes: COBRAProtein291 or COBRAProtein289 or COBRAProtein290

8. glycerol 3-phosphate acyltransferase (Lb plantarum specific) (GAT1), EC 2.3.1.15
   0.118023 cis Hexadec 2 enoyl acyl carrier protein + 0.360814 cis Octadec 2 enoyl acyl carrier protein + 0.223967 cyclopropanoyl octadecanoyl-[acyl-carrier protein] + sn-Glycerol 3-phosphate + 0.013148 Tetradecanoyl[acyl-carrier protein] + 0.035216 Octadecanoyl-[acyl-carrier protein] + 0.248832 Hexadecanoyl acyl carrier protein → acyl carrier protein + 0.01 agly3p_LCA  (cytoplasm)
   Genes: COBRAProtein15 or COBRAProtein14 or COBRAProtein13

9. 1-Acyl-glycerol-3-phosphate acyltransferase (Lb plantarum specific) (AGAT), EC 2.3.1.51
   0.118023 cis Hexadec 2 enoyl acyl carrier protein + 0.360814 cis Octadec 2 enoyl acyl carrier protein + 0.01 agly3p_LCA + 0.223967 cyclopropanoyl octadecanoyl-[acyl-carrier protein] + 0.013148 Tetradecanoyl[acyl-carrier protein] + 0.035216 Octadecanoyl-[acyl-carrier protein] + 0.248832 Hexadecanoyl acyl carrier protein → acyl carrier protein + 0.01 pa_LCA  (cytoplasm)
   Genes: COBRAProtein5 or COBRAProtein4

10. Phosphatidate phosphatase (LPL specific) (PAPA), EC 3.1.3.4
   H2O + 0.01 pa_LCA → 0.01 12dgr_LCA + Phosphate  (cytoplasm)
   Genes: COBRAProtein21 or COBRAProtein20

11. UDP glucosyltransferase (UGT1)
   0.01 12dgr_LCA + UDPglucose → H+ + 0.01 m12dg_LCA + UDP  (cytoplasm)
   Genes: COBRAProtein518

12. UDP glucosyltransferase (UGT2)
   0.01 m12dg_LCA + UDPglucose → 0.01 d12dg_LCA + H+ + UDP  (cytoplasm)
   Genes: COBRAProtein518

13. CDP-acylglycerol synthetase (ASYN), EC 2.7.7.41
   0.01 agly3p_LCA + CTP + H+ ⇌ 0.01 cdpmag_LCA + Diphosphate  (cytoplasm)
   Genes: COBRAProtein6

14. Phosphatidylglycerol synthase (LPL specific) (LPGSA), EC 2.7.8.5
   cdpmag_LCA + sn-Glycerol 3-phosphate ⇌ CMP + H+ + lpg_LCA  (cytoplasm)
   Genes: COBRAProtein17

15. glycerol-3-phosphate dehydrogenase (NAD) (G3PD1), EC 1.1.1.94
   sn-Glycerol 3-phosphate + NAD+ ⇌ Dihydroxyacetone phosphate + H+ + NADH  (cytoplasm)
   Genes: COBRAProtein228

16. glycerol 3 phosphate dehydrogenase NADP (G3PD2), EC 1.1.1.94
   sn-Glycerol 3-phosphate + NADP+ ⇌ Dihydroxyacetone phosphate + H+ + NADPH  (cytoplasm)
   Genes: COBRAProtein228

17. glycerol NAD 2 oxidoreductase (GLYCDx), EC 1.1.1.6
   Glycerol + NAD+ ⇌ Dihydroxyacetone + H+ + NADH  (cytoplasm)
   Genes: COBRAProtein557

18. lysylphosphatidyl-glycerol synthetase (LPGS)
   L-Lysine-tRNA (Lys) + 0.01 pg_LCA → 0.01 lyspg_LCA + tRNA(Lys)  (cytoplasm)
   Genes: COBRAProtein16

19. cyclopropane fatty acid synthase (n18:0) (CFAS_180), EC 2.1.1.79
   cis Octadec 2 enoyl acyl carrier protein + S-Adenosyl-L-methionine → S-Adenosyl-L-homocysteine + cyclopropanoyl octadecanoyl-[acyl-carrier protein] + H+  (cytoplasm)
   Genes: COBRAProtein136

20. Glycerophosphodiester phosphodiesterase (sn-Glycero-3-phosphocholine) (GPDDA1), EC 3.1.4.46
   sn-Glycero-3-phosphocholine + H2O → Choline + sn-Glycerol 3-phosphate + H+  (cytoplasm)
   Genes: COBRAProtein302

21. Glycerophosphodiester phosphodiesterase (Glycerophosphoethanolamine) (GPDDA2), EC 3.1.4.46
   sn-Glycero-3-phosphoethanolamine + H2O → Ethanolamine + sn-Glycerol 3-phosphate + H+  (cytoplasm)
   Genes: COBRAProtein302

22. Glycerophosphodiester phosphodiesterase (Glycerophosphoserine) (GPDDA3), EC 3.1.4.46
   Glycerophosphoserine + H2O → sn-Glycerol 3-phosphate + H+ + L-Serine  (cytoplasm)
   Genes: COBRAProtein302

23. Glycerophosphodiester phosphodiesterase (Glycerophosphoglycerol) (GPDDA4), EC 3.1.4.46
   Glycerophosphoglycerol + H2O → sn-Glycerol 3-phosphate + Glycerol + H+  (cytoplasm)
   Genes: COBRAProtein302

24. Glycerophosphodiester phosphodiesterase (Glycerophosphoinositol) (GPDDA5), EC 3.1.4.46
   sn-Glycero-3-phospho-1-inositol + H2O → sn-Glycerol 3-phosphate + H+ + myo-Inositol  (cytoplasm)
   Genes: COBRAProtein302

25. cyclopropane fatty acid synthase (c19) (CFAS_190), EC 2.1.1.79
   S-Adenosyl-L-methionine + Cis-octadec-9-enoyl-[acyl-carrier protein] (n-C18 1) → S-Adenosyl-L-homocysteine + H+ + stercuACP  (cytoplasm)
   Genes: COBRAProtein136

Genes: COBRAProtein3, COBRAProtein2, COBRAProtein1, COBRAProtein5, COBRAProtein4, COBRAProtein6, COBRAProtein7, COBRAProtein10, COBRAProtein11, COBRAProtein12, COBRAProtein15, COBRAProtein14, COBRAProtein13, COBRAProtein16, COBRAProtein17, COBRAProtein21, COBRAProtein20, COBRAProtein22, COBRAProtein136, COBRAProtein228, COBRAProtein291, COBRAProtein289, COBRAProtein290, COBRAProtein302, COBRAProtein518, COBRAProtein557